MNXR164102: reaction in the MetaNetX namespace

Reaction: an apoaequorin + a coelenterazine = an apoaequorin containing coelenterazine
Not balanced or not checked.
Compounds:
- an apoaequorin (MNXM1096755; metacycM:Apoaequorins)
- a coelenterazine (MNXM743853; metacycM:Coelenterazines), C20H14N3O*3, charge 0, SMILES [*]CC1=C2N=C(CC3=CC=C([*])C=C3)C(=O)N2C=C(C2=CC=C([*])C=C2)N1
- an apoaequorin containing coelenterazine (MNXM1096756; metacycM:Apoaequorins-with-CTZ), C20H14N3O*4, charge 0, SMILES [*]~N1C(C2=CC=C([*])C=C2)=CN2C(=O)C(CC3=CC=C([*])C=C3)=NC2=C1C[*]

The same reaction in each source database:
- MetaCyc RXN-18861: an apoaequorin + a coelenterazine => an apoaequorin containing coelenterazine
